A compound

Properties
  Formula: C5H10O
  Exact mass: 86.0732
  Mol weight: 86.1323

Reactions
  3-Methylbutanol + NAD+ <=> this compound + NADH + H+ (R05685, EC 1.1.1.265)
  3-Methylbutanol + NADP+ <=> this compound + NADPH + H+ (R05686, EC 1.1.1.265)

Name of this compound: 3-Methylbutanal
KEGG compound C07329
Also called: Isovaleraldehyde

Cross-references
  CAS: 590-86-3
  PubChem: 9537
  ChEBI: 16638
  KNApSAcK: C00048949
  NIKKAJI: J6.754G
